autoinducer AI-2 biosynthesis II (Vibrio)

Source: MetaCyc pathway diagram

Identifier: PWY-6154

Processes:
1. H2O + SAH => S-ribosyl-L-homocysteine + adenine
   catalysed by: MtnN; MqnB; Mtn (inhibited by 5'-methylthioformycin, 5'-methylthiotubercidin, S-tubercidinylhomocysteine, 5'-ethylthioadenosine, 5'-n-propylthioadenosine, formycin A, S-formycinylhomocysteine, 5'-chloroformycin)
2. S-ribosyl-L-homocysteine => AI-2 + L-homocysteine
   catalysed by: LuxS
3. AI-2 => (2S,4S)-2-methyl-2,4-dihydroxydihydrofuran-3-one
4. H2O + (2S,4S)-2-methyl-2,4-dihydroxydihydrofuran-3-one => (2S,4S)-2-methyl-2,3,3,4-tetrahydroxytetrahydrofuran
5. tetrahydroxoborate + (2S,4S)-2-methyl-2,3,3,4-tetrahydroxytetrahydrofuran => (2S,4S)-2-methyl-2,3,3,4-tetrahydroxytetrahydrofuran-borate + 2 H2O
6. SAM + a demethylated methyl donor => SAH + H+ + a methylated methyl donor
